Regulon: CzrA regulon
Organism: Roseburia intestinalis L1-82
Source: RegPrecise 3
Regulator type: Transcription factor
Regulation mode: repressor
Size: 3 genes in 2 operons
Method: comparative genomics reconstruction; positions are relative to the first gene's start codon
Biological process: Zinc resistance; Nickel resistance; Copper resistance; Cobalt resistance; Cadmium resistance
Effector: Zinc ion, (Zn2+); Silver ion, (Ag+); Nickel ion, (Ni2+); Copper ion, (Cu2+); Cobalt ion, (Co2+); Cadmium, ion (Cd2+)
Regulator family: ArsR
Regulator locus tag: ROSINTL182_01065
Regulog: CzrA - Clostridia-3

Regulated operons:
- cadA. Site: CATATGAATACATGAACATATG at -28 (score 6.9). Genes: cadA (ROSINTL182_01062): Lead, cadmium, zinc and mercury transporting ATPase (EC 3.6.3.3) (EC 3.6.3.5); Copper-translocating P-type ATPase (EC 3.6.3.4).
- czrA-PF00403. Site: CATATGAACAGATAAGAATATG at -58 (score 5.6). Genes: czrA (ROSINTL182_01065): Cadmium-dependent transcriptuin regulator, ArsR family; PF00403 (ROSINTL182_01064): Heavy-metal-associated domain.
